EC 1.20.1.1: phosphonate dehydrogenase (BRENDA) (part 2 of 3)
Reaction: phosphonate + NAD+ + H2O = phosphate + NADH + H+

Specific activity:
- 0.01 µmol/min/mg (crude extract from Pseudomonas stutzeri); Pseudomonas stutzeri [Vrtis 2001]
- 0.21 µmol/min/mg (crude extract from Escherichia coli clone); Pseudomonas stutzeri [Vrtis 2001]
- 12.2 µmol/min/mg; Pseudomonas stutzeri [Costas 2001]
- 3.49 µmol/min/mg (pH 7.0, 25°C); Pseudomonas sp. [Liu 2012]
- 5.2 µmol/min/mg (purified enzyme from Pseudomonas stutzeri); Pseudomonas stutzeri [Vrtis 2001]
- 6.52 µmol/min/mg (purified enzyme from Escherichia coli clone); Pseudomonas stutzeri [Vrtis 2001]

Function:
- quantum mechanical/molecular mechanical free energy simulations (with the structure of thermostable PTDH with sulfite as the substrate mimic (PDB ID 4E5K) as the starting structure for our simulations) are used for analysis of the enzyme's reaction mechanism. The overall mechanism of PTDH is proposed to involve hydride transfer from phosphite to NAD+, nucleophilic attack on the phosphorus by a water molecule, and proton transfer from the water molecule to the hypothesized base, His292. The finite temperature string method with umbrella sampling is used to generate the free energy surfaces and determine the minimum free energy paths for six different initial conditions that vary in the protonation state of the substrate and the position of the nucleophilic water molecule. Enzyme PTDH is a monomer composed of two domains: the NAD-binding domain, which is the larger of the two domains, and the substrate-binding domain. The two domains are linked through a flexible hinge region. The active site includes the ligand, which is NAD+, the substrate, which is phosphite, the hypothesized general base, His292, and the adjacent residues Arg237, Glu266, Met53, Gly77, and Arg301. Residue Arg237 can also serve as this base if it is deprotonated and His292 is protonated prior to the main chemical transformation, although this scenario is less probable. The phosphite substrate is monoanionic in its active form and that the most likely product is dihydrogen phosphate; Stutzerimonas stutzeri [Stevens 2020]
- physiological function (the enzyme phosphite dehydrogenase (PTDH) allows microorganisms such as Pseudomonas stutzeri to thrive in an environment with phosphite as the only source of phosphorus. This enzyme oxidizes phosphite to phosphate in conjunction with the reduction of NAD+ to NADH. PTDH plays a key role in cofactor recycling bioprocesses that utilize NAD+ as a hydride acceptor to regenerate NADH); Stutzerimonas stutzeri [Stevens 2020]

Localisation:
- soluble (recombinant protein); Ralstonia sp. [Hirota 2012]

Variants:
- 12 x PTDH mutant, saturation mutagenesis performed separately on each of the following residues in the parent PTDH template: V71, E130, Q132, Q137, I150, Q215, R275, L276, I313, V315, A319, and A325. The most thermostabilizing mutation discovered for each particular site is incorporated into the 12 x PTDH mutant, performed for K132, H137, L275, and C276, forming an optimized thermally stable phosphite dehydrogenase termed Opt12. Addition of A146S to Opt12 leads to the Opt13 variant, and the further addition of F198M leads to Opt14; Pseudomonas stutzeri [McLachlan 2008]
- creation of an antimicrobial contamination system in Bacillus subtilis 168, which is an ideal acetoin producer for its safety and acetoin synthesis potential, by introduction of formamidase (FmdA) from Helicobacter pylori and phosphite dehydrogenase (PtxD) from Pseudomonas stutzeri enabling the engineered Bacillus subtilis to simultaneously assimilate formamide and phosphite as nitrogen (N) and phosphorus (P) sources. Stepwise metabolic engineering via chromosome-based overexpression of the relevant glycolysis and acetoin biosynthesis genes leads to a 1.12fold increment in acetoin titer compared with the starting host. The best acetoin producer synthesizes 25.56 g/l acetoin in the fed-batch fermentation, with a productivity of 0.33 g/l/h and a yield of 0.37 g/g under a nonsterilized and antibiotic-free system; Stutzerimonas stutzeri [Guo 2020]
- mutant 17x-PTDH is based on a thermostable mutant TS-PTDH which contains 12 mutations that result in considerably increased thermostability with minimal change in activity, and four additional mutations that increase its activity, plus mutation E175A that allows this mutant to use both NAD+ and NADP+; Methylorubrum extorquens, Nostoc punctiforme, Cupriavidus metallidurans, Pseudomonas stutzeri [Hung 2012]
- thermostable mutant 12X-PTDH with higher solubility than the wild-type. Thermostable mutant with dual cofactor specificity NADP-12X NAD shows pre-steady-state behavior very similar to that observed with 12X-PTDH and the wild-type enzyme. Pre-steady-state traces of thermostable mutant with dual cofactor specificity NADP-12X NADP shows curvature with NADP, particularly with protiated phosphite; Pseudomonas stutzeri [Fogle 2007]
- A146S (increases the half-life of thermal inactivation at 45°C from around 1 min to 8 min); Pseudomonas stutzeri [McLachlan 2008]
- A176R (strongly decreased Km for NADP+); Pseudomonas stutzeri [Woodyer 2003]
- A319E (increases the half-life of thermal inactivation at 45°C from around 1 min to 2 min); Pseudomonas stutzeri [McLachlan 2008]
- A319E/T101A (increases the half-life of thermal inactivation at 45°C from around 1 min to 5 min); Pseudomonas stutzeri [McLachlan 2008]
- A325V (thermostability almost identical to that of the wild-type enzyme); Pseudomonas stutzeri [McLachlan 2008]
- C336D (increases solubility and activity, thermostability almost identical to that of the wild-type enzyme); Pseudomonas stutzeri [McLachlan 2008]
- D13E (increases solubility and activity, thermostability almost identical to that of the wild-type enzyme); Pseudomonas stutzeri [McLachlan 2008]
- D13E/M26I/E175A/E332N/C336D (mutant obtained by directed evolution, round 4); Pseudomonas stutzeri [Woodyer 2006]
- D13E/M26I/E175A/T181S/A308T/E332N/C336D (mutant obtained by directed evolution, round 6, strong decrease in KM value for NADP compared to wild-type); Pseudomonas stutzeri [Woodyer 2006]
- D13E/M26I/E175A/T181S/E332N/C336D (mutant obtained by directed evolution, round 5); Pseudomonas stutzeri [Woodyer 2006]
- D13E/M26I/E332N/C336D (mutant obtained by directed evolution, round 3); Pseudomonas stutzeri [Woodyer 2006]
- D13E/M26I/V71I/E130K/Q132R/Q137R/I150F/E175A/Q215L/R275Q/L276Q/I313L/V315A/A319E/A325V/E332N/C336D (thermostable mutant TS-PTDH which contains 12 mutations that result in considerably increased thermostability with minimal change in activity, and four additional mutations that increase its activity. Mutation E175A leads to relaxation of cofactor specificity); Pseudomonas stutzeri [Zou 2012]
- D79A (significant differences in its kinetic constants compared to the wild-type enzyme. 2600fold decrease in catalytic efficiency. Pre-steady-state rates are approximately the same as the steady-state rates); Pseudomonas stutzeri [Fogle 2007]
- D79N (has kinetic parameters more similar to those of wild-type); Pseudomonas stutzeri [Fogle 2007]
- E130K (increases the half-life of thermal inactivation at 45°C from around 1 min to 12.5 min); Pseudomonas stutzeri [McLachlan 2008]
- E130Q (increases the half-life of thermal inactivation at 45°C from around 1 min to 7 min); Pseudomonas stutzeri [McLachlan 2008]
- E130R (increases the half-life of thermal inactivation at 45°C from around 1 min to 9 min); Pseudomonas stutzeri [McLachlan 2008]
- E175A (increases solubility and activity, thermostability almost identical to that of the wild-type enzyme); Pseudomonas stutzeri [McLachlan 2008]
- E175A (mutant with significantly increased kcat value for NADP+); Pseudomonas stutzeri [Woodyer 2006]
- E175A (strongly decreased Km for NADP+); Pseudomonas stutzeri [Woodyer 2003]
- E175A the mutation allows the enzyme to use both NAD+ and NADP+; Pseudomonas stutzeri [Ranaghan 2014]
- E175A/A176R (double mutant, 3.6-fold higher efficiency with NAD+, 1000-fold higher efficiency with NADP+, 3-fold favor for NADP+ over NAD+ as cofactor); Pseudomonas stutzeri [Woodyer 2003, Relyea 2005b]
- E175A/A176R (mutant utilizes both NAD+ and NADP+, kinetic isotope effects study, hydride transfer step is partially rate determining); Pseudomonas stutzeri [Woodyer 2005]
- E266Q (higher activity, steady-state and pre-steady-state rates are comparable); Pseudomonas stutzeri [Fogle 2007]
- E332N (increases solubility and activity, thermostability almost identical to that of the wild-type enzyme); Pseudomonas stutzeri [McLachlan 2008]
- F198I (leads to low activity); Pseudomonas stutzeri [McLachlan 2008]
- F198M (increases the half-life of thermal inactivation at 45°C from around 1 min to 2 min); Pseudomonas stutzeri [McLachlan 2008]
- H292F (no activity, NAD+ binding is abolished); Pseudomonas stutzeri [Relyea 2005b]
- H292K (no activity, NAD+ binding is abolished); Pseudomonas stutzeri [Relyea 2005b]
- H292N (no activity, NAD+ binding is abolished); Pseudomonas stutzeri [Relyea 2005b]
- H292Q (no activity, NAD+ binding is abolished); Pseudomonas stutzeri [Relyea 2005b]
- I150F (increases the half-life of thermal inactivation at 45°C from around 1 min to 7 min); Pseudomonas stutzeri [McLachlan 2008]
- I150F (thermostable mutant, half-life at 45°C 7.0 min compared to 1.4 min of wild-type); Pseudomonas stutzeri [Johannes 2005]
- I313L (thermostability almost identical to that of the wild-type enzyme); Pseudomonas stutzeri [McLachlan 2008]
- K330* (mutant obtained by directed evolution, round 1); Pseudomonas stutzeri [Woodyer 2006]
- K76A (pre-steady-state rates are approximately the same as the steady-state rates); Pseudomonas stutzeri [Fogle 2007]
- L276C (increases the half-life of thermal inactivation at 45°C from around 1 min to 12 min); Pseudomonas stutzeri [McLachlan 2008]
- L276H (increases the half-life of thermal inactivation at 45°C from around 1 min to 2 min); Pseudomonas stutzeri [McLachlan 2008]
- L276Q (increases the half-life of thermal inactivation at 45°C from around 1 min to 3.5 min); Pseudomonas stutzeri [McLachlan 2008]
- L276R (increases the half-life of thermal inactivation at 45°C from around 1 min to 8 min); Pseudomonas stutzeri [McLachlan 2008]
- L276S (increases the half-life of thermal inactivation at 45°C from around 1 min to 3 min); Pseudomonas stutzeri [McLachlan 2008]
- M26I (increases solubility and activity, thermostability almost identical to that of the wild-type enzyme); Pseudomonas stutzeri [McLachlan 2008]
- M26I/E332N/C336D (mutant obtained by directed evolution, round 2); Pseudomonas stutzeri [Woodyer 2006]
- M53A the KM values for phosphonate and NAD+ are little different from the parent enzyme, while kcat is reduced by a factor of 50; Pseudomonas stutzeri [Ranaghan 2014]
- M53N the KM values for phosphonate and NAD+ are little different from the parent enzyme, while kcat is reduced by a factor of 200; Pseudomonas stutzeri [Ranaghan 2014]
- Q132K (increases the half-life of thermal inactivation at 45°C from around 1 min to 3 min); Pseudomonas stutzeri [McLachlan 2008]
- Q132R (increases the half-life of thermal inactivation at 45°C from around 1 min to 2 min); Pseudomonas stutzeri [McLachlan 2008]
- Q132R (thermostable mutant, half-life at 45°C 2.3 min compared to 1.4 min of wild-type); Pseudomonas stutzeri [Johannes 2005]
- Q132R/Q137R/I150F/Q215L/R275Q (thermostable mutant, half-life at 45°C 161 min compared to 1.4 min of wild-type); Pseudomonas stutzeri [Johannes 2005]
- Q137H (increases the half-life of thermal inactivation at 45°C from around 1 min to 4.5 min); Pseudomonas stutzeri [McLachlan 2008]
- Q137R (increases the half-life of thermal inactivation at 45°C from around 1 min to 4 min); Pseudomonas stutzeri [McLachlan 2008]
- Q137R (thermostable mutant, half-life at 45°C 3.8 min compared to 1.4 min of wild-type); Pseudomonas stutzeri [Johannes 2005]
- Q137R/I150F/Q215L/R275Q (thermostable mutant, half-life at 45°C 200 min compared to 1.4 min of wild-type); Pseudomonas stutzeri [Johannes 2005]
- Q137R/I150F/Q215L/R275Q/A319E (thermostable mutant, half-life at 45°C 567 min compared to 1.4 min of wild-type); Pseudomonas stutzeri [Johannes 2005]
- Q137R/I150F/Q215L/R275Q/D162N/V315A (thermostable mutant, half-life at 45°C 614 min compared to 1.4 min of wild-type); Pseudomonas stutzeri [Johannes 2005]
- Q137R/I150F/Q215L/R275Q/L276Q (thermostable mutant, half-life at 45°C 437 min compared to 1.4 min of wild-type); Pseudomonas stutzeri [Johannes 2005]
- Q137R/I150F/Q215L/R275Q/L276Q/A319E/V315A (thermostable mutant, half-life at 45°C 1421 min compared to 1.4 min of wild-type); Pseudomonas stutzeri [Johannes 2005]
- Q137R/I150F/Q215L/R275Q/L276Q/A319E/V315A/A325V (thermostable mutant, half-life at 45°C 2315 min compared to 1.4 min of wild-type); Pseudomonas stutzeri [Johannes 2005]
- Q137R/I150F/Q215L/R275Q/L276Q/A319E/V315A/E130K (thermostable mutant, half-life at 45°C 1515 min compared to 1.4 min of wild-type); Pseudomonas stutzeri [Johannes 2005]
- Q137R/I150F/Q215L/R275Q/L276Q/A319E/V315A/I313L (thermostable mutant, half-life at 45°C 1765 min compared to 1.4 min of wild-type); Pseudomonas stutzeri [Johannes 2005]
- Q137R/I150F/Q215L/R275Q/L276Q/A319E/V315A/Q132R (thermostable mutant, half-life at 45°C 2350 min compared to 1.4 min of wild-type); Pseudomonas stutzeri [Johannes 2005]
- Q137R/I150F/Q215L/R275Q/L276Q/A319E/V315A/Q132R/V71I/E130K/I313L/A325V (thermostable mutant, half-life at 45°C 8440 min compared to 1.4 min of wild-type); Pseudomonas stutzeri [Johannes 2005]
- Q137R/I150F/Q215L/R275Q/L276Q/A319E/V315A/Q132R/V71I/E130K/I313L/A325V/A176R (highly stable and active mutant engineered for regeneration of NADPH and enzyme membrane reactors); Pseudomonas stutzeri [Johannes 2007]
- Q137R/I150F/Q215L/R275Q/L276Q/A319E/V315A/V71I (thermostable mutant, half-life at 45°C 2000 min compared to 1.4 min of wild-type); Pseudomonas stutzeri [Johannes 2005]
- Q215L (increases the half-life of thermal inactivation at 45°C from around 1 min to 9 min); Pseudomonas stutzeri [McLachlan 2008]
- Q215L (thermostable mutant, half-life at 45°C 8.7 min compared to 1.4 min of wild-type); Pseudomonas stutzeri [Johannes 2005]
- Q215M (increases the half-life of thermal inactivation at 45°C from around 1 min to 2.5 min); Pseudomonas stutzeri [McLachlan 2008]
- R237K (low activity, absence of a significant burst in the pre-steady-state); Pseudomonas stutzeri [Fogle 2007]
- R237K (strong increase in Km for both substrates, reduced Vmax); Pseudomonas stutzeri [Relyea 2005b]
- R275L (increases the half-life of thermal inactivation at 45°C from around 1 min to 9 min); Pseudomonas stutzeri [McLachlan 2008]
- R275Q (increases the half-life of thermal inactivation at 45°C from around 1 min to 4.5 min); Pseudomonas stutzeri [McLachlan 2008]
- R275Q (thermostable mutant, half-life at 45°C 4.6 min compared to 1.4 min of wild-type); Pseudomonas stutzeri [Johannes 2005]
- R301A (mutant based on a thermostable mutant TS-PTDH which contains 12 mutations that result in considerably increased thermostability with minimal change in activity, and four additional mutations that increase its activity, plus mutation E175A that allows this mutant to use both NAD+ and NADP+. Mutation R301A leads to sharp decrease in activity, while kcat value is similar to wild-type); Methylorubrum extorquens, Nostoc punctiforme, Cupriavidus metallidurans, Pseudomonas stutzeri [Hung 2012]
- R301K (mutant based on a thermostable mutant TS-PTDH which contains 12 mutations that result in considerably increased thermostability with minimal change in activity, and four additional mutations that increase its activity, plus mutation E175A that allows this mutant to use both NAD+ and NADP+. Mutation R301K leads to sharp decrease in activity, while kcat value is similar to wild-type); Methylorubrum extorquens, Nostoc punctiforme, Cupriavidus metallidurans, Pseudomonas stutzeri [Hung 2012]
- S295A (mutant based on a thermostable mutant TS-PTDH which contains 12 mutations that result in considerably increased thermostability with minimal change in activity, and four additional mutations that increase its activity, plus mutation E175A that allows this mutant to use both NAD+ and NADP+. Mutation S295A leads to sharp decrease in activity, while kcat value is similar to wild-type); Methylorubrum extorquens, Nostoc punctiforme, Cupriavidus metallidurans, Pseudomonas stutzeri [Hung 2012]
- T101A (increases the half-life of thermal inactivation at 45°C from around 1 min to 4.5 min); Pseudomonas stutzeri [McLachlan 2008]
- T104A (site-directed mutagenesis, the mutation has only a modest impact on the derived kinetic parameters compared to wild-type enzyme); Stutzerimonas stutzeri [Howe 2019]
- T104G (site-directed mutagenesis, the mutation has only a modest impact on the derived kinetic parameters compared to wild-type enzyme); Stutzerimonas stutzeri [Howe 2019]
- T104S (site-directed mutagenesis, the mutation has only a modest impact on the derived kinetic parameters compared to wild-type enzyme); Stutzerimonas stutzeri [Howe 2019]
- V315A (thermostability almost identical to that of the wild-type enzyme); Pseudomonas stutzeri [McLachlan 2008]
- V71Ia (thermostability almost identical to that of the wild-type enzyme); Pseudomonas stutzeri [McLachlan 2008]
- W134A (mutant based on a thermostable mutant TS-PTDH which contains 12 mutations that result in considerably increased thermostability with minimal change in activity, and four additional mutations that increase its activity, plus mutation E175A that allows this mutant to use both NAD+ and NADP+. Mutation W134A leads to sharp decrease in activity, while kcat value is similar to wild-type); Methylorubrum extorquens, Nostoc punctiforme, Cupriavidus metallidurans, Pseudomonas stutzeri [Hung 2012]
- W134F (mutant based on a thermostable mutant TS-PTDH which contains 12 mutations that result in considerably increased thermostability with minimal change in activity, and four additional mutations that increase its activity, plus mutation E175A that allows this mutant to use both NAD+ and NADP+. Mutation W134F leads to sharp decrease in activity, while kcat value is similar to wild-type); Methylorubrum extorquens, Nostoc punctiforme, Cupriavidus metallidurans, Pseudomonas stutzeri [Hung 2012]
- Y139F (mutant based on a thermostable mutant TS-PTDH which contains 12 mutations that result in considerably increased thermostability with minimal change in activity, and four additional mutations that increase its activity, plus mutation E175A that allows this mutant to use both NAD+ and NADP+. Mutation Y139F leads to sharp decrease in activity, while kcat value is similar to wild-type); Methylorubrum extorquens, Nostoc punctiforme, Cupriavidus metallidurans, Pseudomonas stutzeri [Hung 2012]

Subunits:
- x * 38500, SDS-PAGE, His-tag fusion protein; Pseudomonas stutzeri [Woodyer 2003]
- dimer (2 * 35000, SDS-PAGE); Pseudomonas sp. [Liu 2012]
- homodimer (gel filtration); Pseudomonas stutzeri [Costas 2001]
- monomer (enzyme PTDH is a monomer composed of two domains: the NAD-binding domain, which is the larger of the two domains, and the substrate-binding domain. The two domains are linked through a flexible hinge region. The active site includes the ligand, which is NAD+, the substrate, which is phosphite, the hypothesized general base, His292, and the adjacent residues Arg237, Glu266, Met53, Gly77, and Arg301); Stutzerimonas stutzeri [Stevens 2020]

Molecular weight:
- 35000 Da (2 * 35000, SDS-PAGE); Pseudomonas sp. [Liu 2012]
- 38500 Da (x * 38500, SDS-PAGE, His-tag fusion protein); Pseudomonas stutzeri [Woodyer 2003]
- 69000 Da (gel filtration); Pseudomonas stutzeri [Costas 2001]
- 70000 Da (gel filtration); Pseudomonas sp. [Liu 2012]

pH optimum:
- 3 (NaH2PO4/H3PO4 buffer); Pseudomonas sp. [Liu 2012]
- 7.2-7.3 (assay at); Stutzerimonas stutzeri [Howe 2019]
- 7.25; Pseudomonas stutzeri [Relyea 2005a, Relyea 2005b]
- 8; Pseudomonas stutzeri [Costas 2001]

pH range:
- 2.5-10.5; Pseudomonas sp. [Liu 2012]
- 4.5-10 (low activity); Pseudomonas stutzeri [Costas 2001]
- 5.5-9; Pseudomonas stutzeri [Relyea 2005a]
- 7 (assay at, activity at pH 3.0 is about 2.2fold higher than at pH 7.0); Pseudomonas sp. [Liu 2012]

Temperature optimum:
- 25 °C (assay at); Stutzerimonas stutzeri [Howe 2019]
- 35 °C; Pseudomonas stutzeri [Vrtis 2001, Relyea 2005b]
- 45 °C; Pseudomonas sp. [Liu 2012]
- 50 °C; Pseudomonas stutzeri, Ralstonia sp. [Hirota 2012]

Temperature range:
- 15-50 °C (25% of activity at 15°C, no activity at 50°C); Pseudomonas stutzeri [Vrtis 2001]
- 20 °C (about 13% of maximum activity); Pseudomonas sp. [Liu 2012]
- 55 °C (less than 10% of maximum activity); Pseudomonas sp. [Liu 2012]

pI:
- 5.8 (isoelectric focusing, wild type enzyme); Pseudomonas stutzeri [Woodyer 2003]
- 6.2 (isoelectric focusing, A176R mutant enzyme); Pseudomonas stutzeri [Woodyer 2003]
- 6.2 (isoelectric focusing, E175A mutant enzyme); Pseudomonas stutzeri [Woodyer 2003]
- 6.6 (isoelectric focusing, E175A/A176R mutant enzyme); Pseudomonas stutzeri [Woodyer 2003]

pH stability:
- 5-10.5 (1 h, more than 80% residual activity); Pseudomonas sp. [Liu 2012]

Thermal stability:
- 39 °C (wild-type, melting temperature); Pseudomonas stutzeri [Johannes 2005]
- 40 °C (stable below); Pseudomonas sp. [Liu 2012]
- 40.5 °C (rapid inactivation, half life less than 10 min, 1 mM NAD+ partially protects against thermal inactivation, E175A/A176R double mutant is readily protected against inactivation by addition of 1 mM NADP+ for at least 15 min); Pseudomonas stutzeri [Woodyer 2003]
- 45 °C (half-life 80.5 h); Pseudomonas stutzeri, Ralstonia sp. [Hirota 2012]
- 45 °C (hlf-life 35 min); Pseudomonas sp. [Liu 2012]
- 55 °C (complete inactivation); Pseudomonas sp. [Liu 2012]
- 59.3 °C (mutant Q137R/I150F/Q215L/R275Q/L276Q/A319E/V315A/Q132R/V71I/E130K/I313L/A325V, melting temperature); Pseudomonas stutzeri [Johannes 2005]

Storage:
- -80°C, 20% glycerol; Pseudomonas stutzeri [McLachlan 2008]

Crystal structure:
- analysis of the electrostatic potentials of the interfaces between the subunits. Regions A, B, and C are almost electroneutral; Pseudomonas sp. [Liu 2012]
- mutant D13E/M26I/V71I/E130K/Q132R/Q137R/I150F/E175A/Q215L/R275Q/L276Q/I313L/V315A/A319E/A325V/E332N/C336D, to 2.3 A resolution. The TS-PTDH monomer may be divided into a large and a small domain, separated by a flexible hinge region. The NAD+ cofactor is housed at the junction between the two domains, where residues from the large subunit engage in interactions with the ligand. In the cocrystal structure with NAD+ and inhibitor sulfite, the sulfite anion is situated proximal to the nicotinamide of the cofactor, where it is engaged through interactions with the side chains of Arg237, His292, and the backbone amides of Lys76 and Gly77; Pseudomonas stutzeri [Zou 2012]

Cloning:
- expressed in Escherichia coli Top10 cells; Pseudomonas stutzeri [Beyer 2017]
- expressed in Schizosaccharomyces pombe and Saccharomyces cerevisiae; Ralstonia sp. [Kanda 2014]
- expression in Bacillus subtilis; Stutzerimonas stutzeri [Guo 2020]
- expression in Escherichia coli; Pseudomonas sp., Pseudomonas stutzeri, Ralstonia sp. [Liu 2012, Zou 2012, Hirota 2012]
- gene ptxD, recombinant expression of wild-type and mutant His-tagged enzymes in Escherichia coli strain BL21(DE3); Stutzerimonas stutzeri [Howe 2019]
- His6-tagged PTDH overexpressed in Escherichia coli BL21(DE3) harboring a pET15b vector; Pseudomonas stutzeri [Fogle 2007]
- in Escherichia coli; Pseudomonas stutzeri [Costas 2001, Vrtis 2001]
- mutants cloned into pET15b as a N-terminal His-tagged construct; Pseudomonas stutzeri [McLachlan 2008]
- wild type and mutant proteins expressed in Escherichia coli BL21(DE3) as His-tag fusion protein; Pseudomonas stutzeri [Woodyer 2003]

Purification:
- by small-scale protein purification; Pseudomonas stutzeri [McLachlan 2008]
- Ni Sepharose column chromatography; Pseudomonas stutzeri [Beyer 2017]
- on Ni2+ affinity resin; Pseudomonas stutzeri [Fogle 2007]
- recombinant and native protein; Pseudomonas stutzeri [Vrtis 2001]
- recombinant enzymes using His-tag; Pseudomonas stutzeri [Woodyer 2003]
- recombinant protein; Pseudomonas stutzeri, Pseudomonas sp. [Costas 2001, Liu 2012]
- recombinant wild-type and mutant His-tagged enzymes from Escherichia coli strain BL21(DE3) by nickel affinity chromatography, ultrafiltration, and desalting gel filtration; Stutzerimonas stutzeri [Howe 2019]

Application:
- has great potential for cofactor regeneration; Pseudomonas stutzeri [Fogle 2007]
- random mutagenesis followed by comprehensive saturation mutagenesis further improves the enzyme thermostability while maintaining its activity. Mutant has improved the half-life of thermal inactivation at 45°C by 23,000fold over the parent enzyme. The engineered phosphite dehydrogenase will be useful in NAD(P)H regeneration; Pseudomonas stutzeri [McLachlan 2008]
- biotechnology (application of mutant Q137R/I150F/Q215L/R275Q/L276Q/A319E/V315A/Q132R/V71I/E130K/I313L/A325V/A176R for regeneration of NADPH in xylose reductase-catalyzed xylitol synthesis and alcohol dehydrogenase-catalyzed (R)-phenylethanol synthesis. comparison of enzyme with commercial Pseudomonas sp. formate dehydrogenase. Mutant Q137R/I150F/Q215L/R275Q/L276Q/A319E/V315A/Q132R/V71I/E130K/I313L/A325V/A176R shows higher substrate conversion and higher total turnover numbers for NADP+ than formate dehydrogenase); Pseudomonas stutzeri [Johannes 2007]
- biotechnology (evaluation of enzyme mutants for regeneration of reduced cofactors NADH and NADPH in industrial processes and comparison with Candida boidinii formate dehydrogenase); Pseudomonas stutzeri [Johannes 2005]
- biotechnology (improvement of enzyme for use in regeneration of NADH and NADPH, application in bioconversion of trimethylpyruvate to L-tert-leucine as model reaction); Pseudomonas stutzeri [Woodyer 2006]
- biotechnology (use of enzyme mutant E175A/A176R for regeneration of NADH and NADPH. Model system converting xylose into xylitol by NADP-dependent xylose reductase and comparison of regeneration of NADPH by enzyme mutant and by Pseudomonas sp. formate dehydrogenase); Pseudomonas stutzeri [Woodyer 2005]
- industry (recruiting a phosphite dehydrogenase/formamidase-driven antimicrobial contamination system in Bacillus subtilis for nonsterilized fermentation of acetoin. Nonsterilized fermentation of acetoin is realized by the engineered Bacillus subtilis. Under the nonsterilized condition, engineered Bacillus subtilis is able to efficiently prevent the growth of contaminating organisms, and the final acetoin titer and yield are achieved at 25.56 g/l and 0.37 g/g, respectively. The nonsterilized fermentation is favorable because of lower energy and cost, and elimination of the needed antibiotics); Stutzerimonas stutzeri [Guo 2020]
- synthesis (production of deuterium- or tritium-labeled substances, mutant enzymes could be applied as NADPH regeneration systems); Pseudomonas stutzeri [Woodyer 2003, Relyea 2005b]
- synthesis (recruiting a phosphite dehydrogenase/formamidase-driven antimicrobial contamination system in Bacillus subtilis for nonsterilized fermentation of acetoin. Nonsterilized fermentation of acetoin is realized by the engineered Bacillus subtilis. Under the nonsterilized condition, engineered Bacillus subtilis is able to efficiently prevent the growth of contaminating organisms, and the final acetoin titer and yield are achieved at 25.56 g/l and 0.37 g/g, respectively. The nonsterilized fermentation is favorable because of lower energy and cost, and elimination of the needed antibiotics); Stutzerimonas stutzeri [Guo 2020]

References:
[Costas 2001] Costas, A.M.G.; White, A.K.; Metcalf, W.W. Purification and characterization of a novel phosphorus-oxidizing enzyme from Pseudomonas stutzeri WM88 (2001), J. Biol. Chem., 276, 17429-17436.
[Vrtis 2001] Vrtis, J.M.; White, A.K.; Metcalf, W.W.; van der Donk, W.A. Phosphite dehydrogenase: An unusual phosphoryl transfer reaction (2001), J. Am. Chem. Soc., 123, 2672-2673.
[Woodyer 2003] Woodyer, R.; van der Donk, W.A.; Zhao, H. Relaxing the nicotinamide cofactor specificity of phosphite dehydrogenase by rational design (2003), Biochemistry, 42, 11604-11614.
[Relyea 2005a] Relyea, H.A.; Vrtis, J.M.; Woodyer, R.; Rimkus, S.A.; van der Donk, W.A. Inhibition and pH dependence of phosphite dehydrogenase (2005), Biochemistry, 44, 6640-6649.
[Relyea 2005b] Relyea, H.A.; van der Donk, W.A. Mechanism and applications of phosphite dehydrogenase (2005), Bioorg. Chem., 33, 171-189.
[Johannes 2005] Johannes, T.W.; Woodyer, R.D.; Zhao, H. Directed evolution of a thermostable phosphite dehydrogenase for NAD(P)H regeneration (2005), Appl. Environ. Microbiol., 71, 5728-5734.
[Johannes 2007] Johannes, T.W.; Woodyer, R.D.; Zhao, H. Efficient regeneration of NADPH using an engineered phosphite dehydrogenase (2007), Biotechnol. Bioeng., 96, 18-26.
[Woodyer 2006] Woodyer, R.; van der Donk, W.A.; Zhao, H. Optimizing a biocatalyst for improved NAD(P)H regeneration: directed evolution of phosphite dehydrogenase (2006), Comb. Chem. High Throughput Screen., 9, 237-245.
[Woodyer 2005] Woodyer, R.; Zhao, H.; van der Donk, W.A. Mechanistic investigation of a highly active phosphite dehydrogenase mutant and its application for NADPH regeneration (2005), FEBS J., 272, 3816-3827.
[Fogle 2007] Fogle, E.J.; van der Donk, W.A. Pre-steady-state studies of phosphite dehydrogenase demonstrate that hydride transfer is fully rate limiting (2007), Biochemistry, 46, 13101-13108.
[McLachlan 2008] McLachlan, M.J.; Johannes, T.W.; Zhao, H. Further improvement of phosphite dehydrogenase thermostability by saturation mutagenesis (2008), Biotechnol. Bioeng., 99, 268-274.
[Liu 2012] Liu, D.F.; Ding, H.T.; Du, Y.Q.; Zhao, Y.H.; Jia, X.M. Cloning, expression, and characterization of a wide-pH-range stable phosphite dehydrogenase from Pseudomonas sp. K in Escherichia coli (2012), Appl. Biochem. Biotechnol., 166, 1301-1313.
[Hung 2012] Hung, J.E.; Fogle, E.J.; Christman, H.D.; Johannes, T.W.; Zhao, H.; Metcalf, W.W.; van der Donk, W.A. Investigation of the role of Arg301 identified in the X-ray structure of phosphite dehydrogenase (2012), Biochemistry, 51, 4254-4262.
[Zou 2012] Zou, Y.; Zhang, H.; Brunzelle, J.S.; Johannes, T.W.; Woodyer, R.; Hung, J.E.; Nair, N.; van der Donk, W.A.; Zhao, H.; Nair, S.K. Crystal structures of phosphite dehydrogenase provide insights into nicotinamide cofactor regeneration (2012), Biochemistry, 51, 4263-4270.
[Hirota 2012] Hirota, R.; Yamane, S.T.; Fujibuchi, T.; Motomura, K.; Ishida, T.; Ikeda, T.; Kuroda, A. Isolation and characterization of a soluble and thermostable phosphite dehydrogenase from Ralstonia sp. strain 4506 (2012), J. Biosci. Bioeng., 113, 445-450.
[Beyer 2017] Beyer, N.; Kulig, J.K.; Bartsch, A.; Hayes, M.A.; Janssen, D.B.; Fraaije, M.W. P450BM3 fused to phosphite dehydrogenase allows phosphite-driven selective oxidations (2017), Appl. Microbiol. Biotechnol., 101, 2319-2331 .
[Ranaghan 2014] Ranaghan, K.; Hung, J.; Bartlett, G.; Mooibroek, T.; Harvey, J.; Woolfson, D.; Van Der Donk, W.; Mulholland, A. A catalytic role for methionine revealed by a combination of computation and experiments on phosphite dehydrogenase (2014), Chem. Sci., 5, 2191-2199 .
[Kanda 2014] Kanda, K.; Ishida, T.; Hirota, R.; Ono, S.; Motomura, K.; Ikeda, T.; Kitamura, K.; Kuroda, A. Application of a phosphite dehydrogenase gene as a novel dominant selection marker for yeasts (2014), J. Biotechnol., 182-183, 68-73 .
[Guo 2020] Guo, Z.W.; Ou, X.Y.; Liang, S.; Gao, H.F.; Zhang, L.Y.; Zong, M.H.; Lou, W.Y. Recruiting a phosphite dehydrogenase/formamidase-driven antimicrobial contamination system in Bacillus subtilis for nonsterilized fermentation of acetoin (2020), ACS Synth. Biol., 9, 2537-2545.
[Howe 2019] Howe, G.W.; van der Donk, W.A. Temperature-independent kinetic isotope effects as evidence for a Marcus-like model of hydride tunneling in phosphite dehydrogenase (2019), Biochemistry, 58, 4260-4268.
[Stevens 2020] Stevens, D.R.; Hammes-Schiffer, S. Examining the mechanism of phosphite dehydrogenase with quantum mechanical/molecular mechanical free energy simulations (2020), Biochemistry, 59, 943-954.